MNXR119728: reaction in the MetaNetX namespace

Reaction: acetyl-CoA + blasticidin S = H(+) + CoA + acetylblasticidin S
Mass and charge balanced.
Compounds:
- acetyl-CoA (MNXM1104266; chebi:57288), C23H34N7O17P3S, charge -4, SMILES CC(=O)SCCNC(=O)CCNC(=O)[C@H](O)C(C)(C)COP(=O)([O-])OP(=O)([O-])OC[C@H]1O[C@@H](N2C=NC3=C2N=CN=C3N)[C@H](O)[C@@H]1OP(=O)([O-])[O-]
- blasticidin S (MNXM736289; chebi:57289), C17H27N8O5, charge 1, SMILES CN(CC[C@H]([NH3+])CC(=O)N[C@H]1C=C[C@H](N2C=CC(N)=NC2=O)O[C@@H]1C(=O)[O-])C(N)=[NH2+]
- H(+) (MNXM1; mnx:PROTON), H, charge 1, SMILES [H+]
- CoA (MNXM727276; chebi:57287), C21H32N7O16P3S, charge -4, SMILES CC(C)(COP(=O)([O-])OP(=O)([O-])OC[C@H]1O[C@@H](N2C=NC3=C2N=CN=C3N)[C@H](O)[C@@H]1OP(=O)([O-])[O-])[C@@H](O)C(=O)NCCC(=O)NCCS
- acetylblasticidin S (MNXM735453; chebi:2413), C19H28N8O6, charge 0, SMILES CC(=O)N[C@@H](CCN(C)C(=N)N)CC(=O)N[C@H]1C=C[C@H](N2C=CC(N)=NC2=O)O[C@@H]1C(=O)O
EC numbers: 2.3.1

The same reaction in each source database:
- MetaCyc RXN-15940: blasticidin S + acetyl-CoA = N-acetylblasticidin S + coenzyme A + H+
- ModelSEED rxn47463: Acetyl-CoA + Blasticidin S = CoA + H+ + N-acetylblasticidin S
